ZNF547 (Homo sapiens): relations recorded in Comparative Toxicogenomics Database
Gene-to-gene relations here were derived automatically, often by joining two papers through a shared chemical. They need not mean that one gene acts on the other.

ZNF547 has its expression controlled by NOG [PMID 27188386].
ZNF547 is affected by CGP 52608 [PMID 28238834]; Licochalcone B [PMID 33647349]; N(alpha)-methyl-L-tryptophan [PMID 31054353]; acrylamide [PMID 32763439]; aristolochic acid A [PMID 33212167]; benzo[a]pyrene [PMID 27901495]; cadmium atom [PMID 35301059]; copper(II) sulfate [PMID 19549813]; dorsomorphin [PMID 27188386]; ethylparaben [PMID 37690743]; iron dichloride [PMID 35984750]; leflunomide [PMID 28988120]; methyl methanesulfonate [PMID 23649840]; phenylmercury acetate [PMID 27188386]; propanal [PMID 26079696]; rotenone [PMID 29955902]; sodium dodecyl sulfate [PMID 31734321]; sunitinib [PMID 31533062]; titanium dioxide [PMID 34973136]; valproic acid [PMID 23179753].
ZNF547 is in a complex with RORA.